A drug

[Properties]
- Formula: C18H24NO4. CH3SO4
- Exact mass: 429.1457
- Mol weight: 429.49

[Efficacy]
- Antispasmodic, Muscarinic acetylcholine receptor antagonist

[Targets]
- muscarinic cholinergic receptor antagonist

[Pathways of the targets]
- Calcium signaling pathway (hsa04020)
- Neuroactive ligand-receptor interaction (hsa04080)
- Cholinergic synapse (hsa04725)
- Gastric acid secretion (hsa04971)

[Interactions]
- Drug interaction

[Class]
- Neuropsychiatric agent
- DG01491  Muscarinic cholinergic receptor antagonist

This drug is N-Methylscopolamine methylsulfate (JAN).
KEGG drug D01976
Also called: Daipin (TN)

[Classification]
- Anatomical Therapeutic Chemical (ATC) classification > A ALIMENTARY TRACT AND METABOLISM > A03 DRUGS FOR FUNCTIONAL GASTROINTESTINAL DISORDERS > A03B BELLADONNA AND DERIVATIVES, PLAIN > A03BB Belladonna alkaloids, semisynthetic, quaternary ammonium compounds > A03BB03 Methylscopolamine
- Anatomical Therapeutic Chemical (ATC) classification > S SENSORY ORGANS > S01 OPHTHALMOLOGICALS > S01F MYDRIATICS AND CYCLOPLEGICS > S01FA Anticholinergics > S01FA03 Methylscopolamine
- Risk category of Japanese OTC drugs > Second-class OTC drugs > Inorganic and organic chemicals > Methylscopolamine
- Drug groups > Neuropsychiatric agent > DG01491  Muscarinic cholinergic receptor antagonist
- Target-based classification of drugs > G Protein-coupled receptors > Rhodopsin family > Acetylcholine (muscarinic) > CHRM

[Comment]
- Tropane derivative
- ATC code: A03BB03 S01FA03

[Cross-references]
- CAS: 18067-13-5
- PubChem: 7849038
- LigandBox: D01976
- J-GLOBAL: J262.792B
